Pathway figure: The mTOR signaling pathway
Paper: Human Cytomegalovirus Infection Induces Rapamycin-Insensitive Phosphorylation of Downstream Effectors of mTOR Kinase. Sagar B. Kudchodkar, et al. J Virol. 2004 Oct;78(20):11030-11039. PMC521827, F1

Caption: The mTOR signaling pathway. The phosphorylation characteristics of mTOR downstream effectors and the status of the eIF4F complex when mTOR is either active or inactive are shown. The points at which hypoxia and rapamycin inhibit mTOR are indicated. S6K, p70S6 kinase; Mnk1, mitogen-activated protein kinase signal-integrating kinase 1.
